Pathway figure: Apoptosis pathways
Paper: Betulinic Acid for Cancer Treatment and Prevention. Simone Fulda. Int J Mol Sci. 2008 Jun;9(6):1096-1107. PMC2658785, Figure 2

Caption: Apoptosis pathways. Apoptosis pathways can be initiated at the level of the mitochondria by the release of apoptogenic factors such as cytochrome c, Smac or AIF from the mitochondrial intermembrane space into the cytosol (mitochondrial or intrinsic pathway) []. Smac promotes apoptosis by neutralizing “Inhibitor of Apoptosis Proteins” (IAP)-mediated inhibition of caspase-3 and -9 []. Alternatively, apoptosis can be triggered by ligation of death receptors (DR) such as CD95 or TRAIL receptors by their cognate ligands, i.e. CD95 ligand or TRAIL (receptor or extrinsic pathway) []. Death receptor stimulation in turn leads to receptor trimerization, recruitment of adaptor molecules such as FADD and activation of the initiator caspase-8, which propagates the death signal to effector caspases such as caspase-3 [–]. The BH3 domain only protein Bid links the receptor to the mitochondrial pathway []: Bid is activated by caspase-8-mediated cleavage and translocates to mitochondria to promote cytochrome c release. Apoptosis can be inhibited by at various levels, e.g. by FLIP, Bcl-2 or IAPs [, , ].
